Data on one enzyme class from the literature (BRENDA)
Reaction: endonucleolytic cleavage of supercoiled plasma DNA to linear DNA duplexes

Natural substrates and products:
- supercoiled plasma DNA + H2O -> linear DNA duplexes; Escherichia coli, Escherichia coli B / ATCC 11303 [Ghosh 1984]

Substrates and products:
- linear double-stranded DNA + H2O -> ? (little activity); Escherichia coli, Escherichia coli B / ATCC 11303 [Ghosh 1984]
- supercoiled plasma DNA + H2O -> linear DNA duplexes (enzyme recognizes cruziforme structure in supercoiled plasmid DNA, e.g. pBR322 form I DNA is first converted to relaxed circular form II-dimer and subsequently to linear form III-dimer of pBR322, ColE-1 DNA is converted to linear products, the enzyme appears to cleave at more than one site on superhelical pBR322 DNA, a double-strand break at one site seems to block further double-strand cleavage in the DNA molecule); Escherichia coli, Escherichia coli B / ATCC 11303 [Ghosh 1984]
- supercoiled plasma DNA + H2O -> linear DNA duplexes (not: lambda DNA); Escherichia coli, Escherichia coli B / ATCC 11303 [Ghosh 1984]

Metals and ions:
- very little activity with Mn2+ or Zn2+; Escherichia coli [Ghosh 1984]
- Ca2+ (absolute requirement for a divalent cation, optimum concentration: 1.5 mM, inhibition at higher concentrations); Escherichia coli [Ghosh 1984]
- Mg2+ (absolute requirement for a divalent cation, optimum concentration: 5 mM, inhibition at higher concentrations); Escherichia coli [Ghosh 1984]

Inhibitors (-):
- no effect: adenosine, thymidine, RNA and double-stranded DNA; Escherichia coli [Ghosh 1984]
- AMP; Escherichia coli [Ghosh 1984]
- ATP; Escherichia coli [Ghosh 1984]
- Ca2+ (at concentrations above 1.5 mM); Escherichia coli [Ghosh 1984]
- Mg2+ (at concentrations above 5 mM); Escherichia coli [Ghosh 1984]
- single-stranded DNA; Escherichia coli [Ghosh 1984]
- Tris-HCl (optimum concentration at 10-150 mM, inhibition near 150 mM); Escherichia coli [Ghosh 1984]
- TTP; Escherichia coli [Ghosh 1984]

Subunits:
- x * 49000, SDS-PAGE; Escherichia coli [Ghosh 1984]

Molecular weight:
- 49000 Da (x * 49000, SDS-PAGE); Escherichia coli [Ghosh 1984]

pH optimum:
- 8-8.8 (pBR322); Escherichia coli [Ghosh 1984]

Enzyme: EC 3.1.22.5: deoxyribonuclease X.
Class: Hydrolases > Acting on ester bonds > Endodeoxyribonucleases producing 3'-phosphomonoesters
Synonyms: Escherichia coli endodeoxyribonuclease, Escherichia coli endodeoxyribonuclease X
Protein:
- Escherichia coli, Escherichia coli B / ATCC 11303 [Ghosh 1984]

References:
[Ghosh 1984] Ghosh, S.; DasGupta, U. Studies with endonuclease X: A new deoxyendonuclease of E. coli that preferentially cleaves supercoiled plasmid DNA (1984), Curr. Trends Life Sci., 12, 79-88.